(S)-allantoin degradation in Escherichia coli O45:K1 (strain S88 / ExPEC)

Class: Nitrogen metabolism

Member: Ureidoglycolate lyase, gene allA (ECS88_0504), UniProt B7ME28, EC 4.3.2.3
  (S)-ureidoglycolate = urea + glyoxylate [RHEA:11304]
  Cofactors: Ni(2+)
  Evidence for the pathway: by sequence model

Sub-pathway: allantoate from (S)-allantoin
Step 1 of 1: Allantoinase, gene allB (ECS88_0511), UniProt B7ME34, EC 3.5.2.5
  (S)-allantoin + H2O = allantoate + H(+) [RHEA:17029]
  Cofactors: Zn(2+)
  Evidence for the pathway: by sequence model
